Reaction: L-pipecolate:NAD+ 2-oxidoreductase
KEGG reaction R02201

## Equation
L-Pipecolate + NAD+ <=> Delta1-Piperideine-2-carboxylate + NADH + H+

## Compounds
  NAD+ (C00003, C21H28N7O14P2)
  NADH (C00004, C21H29N7O14P2)
  H+ (C00080, H)
  L-Pipecolate (C00408, C6H11NO2)
  Delta1-Piperideine-2-carboxylate (C04092, C6H9NO2)

## Substrate-product pairs
  NAD+ / NADH (RC00001)
  L-Pipecolate / Delta1-Piperideine-2-carboxylate (RC00135)

## Pathways
  Lysine degradation (map00310)
  Tropane, piperidine and pyridine alkaloid biosynthesis (map00960)
  Metabolic pathways (map01100)
  Microbial metabolism in diverse environments (map01120)

## Enzymes
  1-piperideine-2-carboxylate/1-pyrroline-2-carboxylate reductase [NAD(P)H] (EC 1.5.1.1)

## Orthologs
  1-piperideine-2-carboxylate/1-pyrroline-2-carboxylate reductase [NAD(P)H] (lhpI, K19743): Arabidopsis AT5G52810

## Comment
  NADPH (see R02203)

## Cross-references
  RHEA: 30810
